TGFB can leave you breathless
TGF-β can leave you breathless. Bi-Feng Qian, et al. Curr Opin Pharmacol. ;9(4):454-461. PMC2730990, Figure 2

Following breach of the epithelial barrier of the airways by environmental allergens, particularly in genetically susceptible hosts, APC process the allergen and upon presentation to T cells initiate an immune response. Activation of Th2 cells represents the classic allergic pathway, but newly appreciated roles for Th17, Treg and likely Th9 populations confound dissection of the complex immunopathogenic events. Th2-derived cytokines, such as IL-4 and IL-13 influence eosinophil recruitment, mast cell activation, airway smooth muscle cell contraction and proliferation, goblet cell hyperplasia and mucus hypersecretion, monocyte/macrophage CD23 and class II MHC expression, and fibroblast matrix production. IL-5 coordinates eosinophil differentiation from progenitors. TGF-β, which orchestrates suppression of Th1 and Th2, in large part via Treg (TGF-β and IL-10) may exacerbate the response via Th17 commitment and generation of IL-17, which not only recruits and activates granulocytes, but also stimulates epithelial cells to release chemokines (CXCL1/CXCL6/CXCL8/CCL11eotaxin), inflammatory mediators (TNFα, IL-lβ, IL-6, GM-CSF, G-CSF), as well as mucins. Th2 activation of B cell IgE triggers FcεRI on mast cells and basophils that release large amounts of inflammatory mediators including histamine, proteases, cytokines and lipid mediators. Putative Th9 secretion of IL-9 together with eosinophil-derived IL-9 dictates IgE, mucus secretion and bronchial hyperresponsiveness. In this milieu, there may be inadequate incentive for recruitment and/or induction of Treg and failed suppression of the host response evoking tissue damage, aberrant repair, airway constriction, obstruction, and remodeling which can eventuate in compromised function.

Text mining of the figure suggests these Homo sapiens genes: APC, EOS, MBP
